A model for the role of FANCD2 in Ad replication-dependent recombination
The FANC pathway is activated by adenovirus infection and promotes viral replication-dependent recombination. Gioia Cherubini, et al. Nucleic Acids Res. 2011 Jul;39(13):5459-5473. PMC3141233, F7

A model for the role of FANCD2 in Ad replication-dependent recombination. (A) The asynchronous Ad5 replication produces a displaced single strand that initiates the recombination process, possibly through viral DBP. While BLM seems to inhibit this process (), our data suggest that FANCD2 promotes Ad recombination. (B) A model showing the three pathways involved in FANCD2 activation: the first requires the FANC core complex, ATR and CHK1 and is induced by DNA damage (,,,); the second requires FANC core and ATR and is induced by CHK1 knockdown or inhibition (); and the third, induced by either cellular (,) or viral (our data) DNA replication, is independent of ATR signalling but requires the FANC core complex.

Possible Homo sapiens genes, matched automatically to the figure's text: FANCD2, BLM, ATR
